A compound

## Properties
Formula: C21H27N3O4S3
Exact mass: 481.1164
Mol weight: 481.66
Sequence: 0 Sal  1 Cys  2 Cys  3 Man  4 Cys
Type: NRP
Organism: Yersinia pestis
Gene: 0 ybtE [UP:Q56950]; 1-2 irp2 [UP:Q9Z399]; 3 irp1 [UP:Q9Z373]; 4 irp2 [UP:Q9Z399]

## Pathways
Biosynthesis of siderophore group nonribosomal peptides (map01053)
Biosynthesis of secondary metabolites (map01110)

## Classification
Secondary metabolites in pathway maps [br08011.html] > Biosynthetic pathways and modules of secondary metabolites

This compound is Yersiniabactin.
KEGG compound C12038

## Cross-references
PubChem: 14193
ChEBI: 29707
KNApSAcK: C00029246
PDB-CCD: O34[PDBj]
J-GLOBAL: J678.306F
